Aicda (activation-induced cytidine deaminase)
Mus musculus, PhosphoSitePlus regulatory sites

Protein type: EC 3.5.4.38; Hydrolase
UniProt: Q9WVE0

Modified sites with a known effect (4):
- S3 phosphorylation: _____MDsLLMKQKK | function: activity, inhibited | note: decreased class switching, decreased hypermutation, and decreased translocation frequency | PMID 21135131
- T27 phosphorylation: WAKGRHEtYLCYVVK | domain APOBEC2 | function: molecular association, regulation; enzymatic activity, induced | process: chromatin organization, altered | protein binding: RPA1 (induced) | note: promotes deamination of transcribed dsDNA substrates in B cells; Mutation of either site significantly decreases  gene conversion (GCV) & somatic hypermutation (SHM) frequency. | PMID 16251902; 17911613
- S38 phosphorylation: YVVKRRDsATSCSLD | domain APOBEC2 | function: molecular association, regulation; intracellular localization; enzymatic activity, induced | process: DNA repair, induced; chromatin organization, altered; DNA repair, inhibited | protein binding: RPA1 (induced) | other binding: DNA (induced) | PMID 16251902; 16723391; 17911613; 18951095; 21113164; 36603026
- T140 phosphorylation: GVQIGIMtFKDYFYC | domain APOBEC2 | function: molecular association, regulation; intracellular localization | process: DNA repair, inhibited | protein binding: RPA1 (induced) | note: interaction of RPA with Igh | PMID 21113164
